Organism: Plasmodium falciparum 3D7
Source: Malaria Parasite Metabolic Pathways (MPMP)

Roles in the map and the genes that fill them:
- Apj1: PF3D7_1437900 (HSP40, subfamily A)
- Get3: PF3D7_0415000 (ATPase get3, putative, Get3)
- Jjj3: PF3D7_0213100 (protein SIS1)
- Ost (EC 2.4.1.119): PF3D7_0919600 (dolichyl-diphosphooligosaccharide--protein glycosyltransferase subunit wbp1, putative)
- SEC61: PF3D7_0210000 (secretory complex protein 61 gamma subunit); PF3D7_0821800 (protein transport protein SEC61 subunit beta); PF3D7_1346100 (protein transport protein SEC61 subunit alpha)
- SEC62: PF3D7_1438100 (secretory complex protein 62)
- SEC63: PF3D7_1318800 (translocation protein SEC63)
- Tram (EC 2.3.1.24): PF3D7_1403700 (translocation associated membrane protein, putative)
- Ydj1: PF3D7_0409400 (chaperone protein dnaj; heat shock protein 40)

This is the pathway SRP independent translocation of GPI anchored proteins

Category: Genetic Information Processing > Translation
